Organism: Homo sapiens
Assembly: Heterohexamer

Components:
1. HDAC1 (Histone deacetylase 1, UniProt Q13547), 2 copies
2. MIDEAS (Mitotic deacetylase-associated SANT domain protein, UniProt Q6PJG2), 2 copies
3. DNTTIP1 (Deoxynucleotidyltransferase terminal-interacting protein 1, UniProt Q9H147), 2 copies

EC: 3.5.1.98
Rhea reactions: RHEA:58196
PDB structures: 6z2k
EMDB maps: EMD-11041, EMD-11042
Evidence: physical interaction evidence used in manual assertion (ECO:0000353); wwpdb:6z2j
References: PMID 32591534, PMID 25653165

Complex: MiDAC histone deacetylase complex, HDAC1 variant
Complex Portal accession: CPX-2874

Class I histone deacetylase complex with a role in transcriptional regulation by acting as an epigenetic eraser removing acetyl groups from histone tails. This results in the loss of binding sites for regulatory reader proteins and causes chromatin compaction by restoring the positive charge on histone tails. Plays a role in cell division, specifically in chromosome alignment during mitosis. Appears to be required for embryonic development. Nuclear localised throughout interphase, but is excluded from chromatin as chromosomes condense during early mitosis (prophase), The proteins are recruited back into nuclei as the chromatin decondenses during late mitosis (telophase).

Properties: The dimeric complex is S-shaped with the HDAC2 active sites on opposite ends of the dimer Two S-shaped dimers then bind and are rotated at 180 degrees with respect to each other. The four HDAC subunits are positioned at the periphery of the X-shaped complex.

Gene Ontology: chromatin organization (GO:0006325); histone deacetylase activity (GO:0004407); chromatin binding (GO:0003682); histone deacetylase complex (GO:0000118); regulation of embryonic development (GO:0045995)